Proposed pathway for the role of OLA1 in ANG II-induced cardiac hypertrophy
OBG-like ATPase 1 inhibition attenuates angiotensin II-induced hypertrophic response in human ventricular myocytes via GSK-3beta/beta-catenin signaling. Gayathri Narasimhan, et al. Clin Exp Pharmacol Physiol. ;46(8):743-751. PMC6650359, F6

Illustration of mechanism depicts that ANG II treatment increases OLA1 expression, which endogenously interacts with and phosphorylates GSK3β, rendering it inactive. Thus, β-catenin phosphorylation decreases (degradation reduces) leading to cellular accumulation and translocation to nucleus from cytosol resulting in transcription of cardiac hypertrophy response genes such as NPPA and MYH7. Sustained activation of these genes, which is a feature of cardiac hypertrophy, ultimately leads to heart failure. HW/TL- Heart Weight/Tibia Length.

Possible Homo sapiens genes, matched automatically to the figure's text: GSK3B, CTNNB1, NPPA, MYH7
